MNXR203655: reaction in the MetaNetX namespace

Reaction: 4 reduced [NADPH--hemoprotein reductase] (MNXM1090405) + wigandol (MNXM1412259) + 4 O2 (MNXM735438) = 4 oxidized [NADPH--hemoprotein reductase] (MNXM1090406) + arnebinol A (MNXM1412271) + 6 H2O (WATER)
Not balanced or not checked.
Compounds:
- reduced [NADPH--hemoprotein reductase] (MNXM1090405; rheaG:11964)
- wigandol (MNXM1412259; chebi:232537), C16H20O2, charge 0, SMILES C/C1=C/CC/C(C)=C/CC2=C(O)C=CC(O)=C2C1
- O2 (MNXM735438; chebi:15379), O2, charge 0, SMILES O=O
- oxidized [NADPH--hemoprotein reductase] (MNXM1090406; rheaG:11965)
- arnebinol A (MNXM1412271; chebi:232560), C16H16O4, charge 0, SMILES C/C1=C/CCC2=C[C@H](OC2=O)C2=C(O)C=CC(O)=C2C1
- H2O (WATER; mnx:WATER), H2O, charge 0, SMILES [H]O[H]

The same reaction in each source database:
- Rhea 82867: wigandol + 4 reduced [NADPH--hemoprotein reductase] + 4 O2 = arnebinol A + 4 oxidized [NADPH--hemoprotein reductase] + 6 H2O + 4 H(+)
